Siglecg: innate immunity interactions
Curated in InnateDB. Organism: Mus musculus.

Cd24a interacts with Siglecg (physical association). coimmunoprecipitation, spleen, PMID 19264983
Complex of 4 interactors (physical association). anti tag coimmunoprecipitation, epithelial cell, embryonic kidney cell line, PMID 23374343
Siglecg interacts with Hmgb1 (physical association; Hmgb1 dna). coimmunoprecipitation, spleen, PMID 19264983